Hydroxy Acids
Oryctolagus cuniculus, Comparative Toxicogenomics Database, MeSH D006880

Interactions in context:
- PON1 protein affects the metabolism of Hydroxy Acids (PMID 12963475)
